# MarR regulon

Organism: Salmonella typhimurium LT2
Source: RegPrecise 3
Regulator type: Transcription factor
Regulation mode: repressor
Size: 3 genes in 1 operons
Method: comparative genomics reconstruction; positions are relative to the first gene's start codon

Regulated operons:
- marR-marA-marB. Sites: TATACTTGCCTGGGCAATAGTA at -57 (score 7); ATTACTTGCCGGGGCAACCATT at -22 (score 6.8). Genes: marR (STM1520): DNA-binding transcriptional repressor MarR; marA (STM1519.S): DNA-binding transcriptional activator MarA; marB (STM1518): multiple antibiotic resistance protein.

Biological process: Antibiotic resistance
Effector: Salicylate; Tetracycline; Chloramphenicol
Regulator family: MarR
Regulator locus tag: STM1520
Regulog: MarR - Enterobacteriales
